Data on one enzyme class from the literature (BRENDA) (part 1 of 2)
Reaction: alpha,alpha-trehalose + phosphate = D-glucose + beta-D-glucose 1-phosphate
Substrates and products in Thermoanaerobacter brockii: alpha,alpha-trehalose + phosphate <=> D-glucose + beta-D-glucose 1-phosphate [Chaen 1999]; alpha,alpha-trehalose + phosphate -> D-glucose + beta-D-glucose 1-phosphate [Yamamoto 2006, Van der Borght 2010]; beta-D-glucose-1-phosphate + gentiobiose -> 6-O-beta-D-glucopyranosyl trehalose + phosphate [Maruta 2006]; beta-D-glucose-1-phosphate + isomaltose -> 6-O-alpha-D-glucopyranosyl trehalose + phosphate [Maruta 2006]; beta-D-glucose-1-phosphate + isomaltotriose -> ? [Maruta 2006]; beta-D-glucose-1-phosphate + isopanose -> ? [Maruta 2006]; beta-D-glucose-1-phosphate + melibiose -> 6-O-alpha-D-galactopyranosyl trehalose + phosphate [Maruta 2006]; beta-D-glucose 1-phosphate + D-galactose <=> ? + phosphate (low activity. The Km value for D-galactose is about 30fold higher than that for D-glucose) [Van der Borght 2012]; D-glucose + beta-D-glucose 1-phosphate <=> alpha,alpha-trehalose + phosphate (best substrate combination) [Van der Borght 2012]; the wild type enzyme shows low activity with D-fructose and intermediate activity with D-mannose [Van der Borght 2012]
Inhibitors (-) in Thermoanaerobacter brockii: Cu2+ [Chaen 1999]; Hg2+ [Chaen 1999]; Mg2+ [Chaen 1999]; Mn2+ [Chaen 1999]; Pb2+ [Chaen 1999]; Zn2+ [Chaen 1999]
KM in Thermoanaerobacter brockii: 0.57 mM for phosphate [Chaen 1999]; 0.75 mM for beta-D-glucose 1-phosphate [Chaen 1999]; 0.97 mM for trehalose [Chaen 1999]; 2.4 mM for D-glucose [Chaen 1999]; 0.6 mM for D-glucose (mutant enzyme A440V/N657Y, in 50 mM MES buffer at pH 6.0 and 60°C) [Van der Borght 2012]; 0.6 mM for D-glucose (mutant enzyme R448S/N657Y, in 50 mM MES buffer at pH 6.0 and 60°C) [Van der Borght 2012]; 0.7 mM for D-glucose (mutant enzyme A440V/R448S, in 50 mM MES buffer at pH 6.0 and 60°C) [Van der Borght 2012]; 1.2 mM for D-glucose (mutant enzyme R448D, in 50 mM MES buffer at pH 6.0 and 60°C) [Van der Borght 2012]; 1.2 mM for D-glucose (mutant enzyme R448F, in 50 mM MES buffer at pH 6.0 and 60°C) [Van der Borght 2012]; 1.3 mM for D-glucose (mutant enzyme N657R, in 50 mM MES buffer at pH 6.0 and 60°C) [Van der Borght 2012]; 1.5 mM for D-glucose (mutant enzyme P588H, in 50 mM MES buffer at pH 6.0 and 60°C) [Van der Borght 2012]; 1.5 mM for D-glucose (mutant enzyme R448N, in 50 mM MES buffer at pH 6.0 and 60°C) [Van der Borght 2012]; 1.5 mM for D-glucose (mutant enzyme R448S, in 50 mM MES buffer at pH 6.0 and 60°C) [Van der Borght 2012]; 1.8 mM for D-glucose (mutant enzyme N657D, in 50 mM MES buffer at pH 6.0 and 60°C) [Van der Borght 2012]; 1.9 mM for D-glucose (mutant enzyme A440V, in 50 mM MES buffer at pH 6.0 and 60°C) [Van der Borght 2012]; 1.9 mM for D-glucose (mutant enzyme R448V, in 50 mM MES buffer at pH 6.0 and 60°C) [Van der Borght 2012]; 2.1 mM for D-glucose (mutant enzyme A440M, in 50 mM MES buffer at pH 6.0 and 60°C) [Van der Borght 2012]; 2.1 mM for D-glucose (mutant enzyme N657I, in 50 mM MES buffer at pH 6.0 and 60°C) [Van der Borght 2012]; 2.2 mM for D-glucose (mutant enzyme N657L, in 50 mM MES buffer at pH 6.0 and 60°C) [Van der Borght 2012]; 2.3 mM for D-glucose (mutant enzyme A440E, in 50 mM MES buffer at pH 6.0 and 60°C) [Van der Borght 2012]; 2.3 mM for D-glucose (mutant enzyme A440K, in 50 mM MES buffer at pH 6.0 and 60°C) [Van der Borght 2012]; 2.5 mM for D-glucose (mutant enzyme N657G, in 50 mM MES buffer at pH 6.0 and 60°C) [Van der Borght 2012]; 3 mM for D-glucose (mutant enzyme N657Y, in 50 mM MES buffer at pH 6.0 and 60°C) [Van der Borght 2012]; 3-3.5 mM for D-galactose (mutant enzyme R448S, in 50 mM MES buffer at pH 6.0 and 60°C) [Van der Borght 2012]; 3.2 mM for D-glucose (wild type enzyme, in 50 mM MES buffer at pH 6.0 and 60°C) [Van der Borght 2012]; 30.1 mM for D-galactose (mutant enzyme A440V/R448S, in 50 mM MES buffer at pH 6.0 and 60°C) [Van der Borght 2012]
KM in Thermoanaerobacter brockii: 35.1 mM for D-galactose (mutant enzyme A440V/N657Y, in 50 mM MES buffer at pH 6.0 and 60°C) [Van der Borght 2012]; 36.8 mM for D-glucose (mutant enzyme A431T, in 50 mM MES buffer at pH 6.0 and 60°C) [Van der Borght 2012]; 38 mM for D-galactose (mutant enzyme R448S/N657Y, in 50 mM MES buffer at pH 6.0 and 60°C) [Van der Borght 2012]; 43.7 mM for D-galactose (mutant enzyme R448V, in 50 mM MES buffer at pH 6.0 and 60°C) [Van der Borght 2012]; 43.8 mM for D-galactose (mutant enzyme A440M, in 50 mM MES buffer at pH 6.0 and 60°C) [Van der Borght 2012]; 45.2 mM for D-galactose (mutant enzyme R448F, in 50 mM MES buffer at pH 6.0 and 60°C) [Van der Borght 2012]; 45.7 mM for D-galactose (mutant enzyme A440V, in 50 mM MES buffer at pH 6.0 and 60°C) [Van der Borght 2012]; 45.8 mM for D-galactose (mutant enzyme N657Y, in 50 mM MES buffer at pH 6.0 and 60°C) [Van der Borght 2012]; 47.5 mM for D-galactose (mutant enzyme R448D, in 50 mM MES buffer at pH 6.0 and 60°C) [Van der Borght 2012]; 53.5 mM for D-galactose (mutant enzyme N657I, in 50 mM MES buffer at pH 6.0 and 60°C) [Van der Borght 2012]; 53.6 mM for D-galactose (mutant enzyme R448N, in 50 mM MES buffer at pH 6.0 and 60°C) [Van der Borght 2012]; 56.8 mM for D-galactose (mutant enzyme A440K, in 50 mM MES buffer at pH 6.0 and 60°C) [Van der Borght 2012]; 58.1 mM for D-galactose (mutant enzyme N657G, in 50 mM MES buffer at pH 6.0 and 60°C) [Van der Borght 2012]; 61.1 mM for D-galactose (mutant enzyme N657L, in 50 mM MES buffer at pH 6.0 and 60°C) [Van der Borght 2012]; 61.9 mM for D-galactose (mutant enzyme N657D, in 50 mM MES buffer at pH 6.0 and 60°C) [Van der Borght 2012]; 62.5 mM for D-galactose (mutant enzyme N657R, in 50 mM MES buffer at pH 6.0 and 60°C) [Van der Borght 2012]; 68.2 mM for D-galactose (mutant enzyme A440E, in 50 mM MES buffer at pH 6.0 and 60°C) [Van der Borght 2012]; 96 mM for D-galactose (mutant enzyme P588H, in 50 mM MES buffer at pH 6.0 and 60°C) [Van der Borght 2012]; 98 mM for D-galactose (wild type enzyme, in 50 mM MES buffer at pH 6.0 and 60°C) [Van der Borght 2012]; 447.6 mM for D-galactose (mutant enzyme A431T, in 50 mM MES buffer at pH 6.0 and 60°C) [Van der Borght 2012]
kcat in Thermoanaerobacter brockii: 7 s-1 for D-glucose (mutant enzyme R448S/N657Y, in 50 mM MES buffer at pH 6.0 and 60°C) [Van der Borght 2012]; 14 s-1 for D-galactose (mutant enzyme R448S/N657Y, in 50 mM MES buffer at pH 6.0 and 60°C) [Van der Borght 2012]; 16.1 s-1 for D-glucose (mutant enzyme A440V/N657Y, in 50 mM MES buffer at pH 6.0 and 60°C) [Van der Borght 2012]; 17 s-1 for D-galactose (mutant enzyme A440M, in 50 mM MES buffer at pH 6.0 and 60°C) [Van der Borght 2012]; 18.6 s-1 for D-glucose (mutant enzyme R448D, in 50 mM MES buffer at pH 6.0 and 60°C) [Van der Borght 2012]; 21.1 s-1 for D-galactose (mutant enzyme R448D, in 50 mM MES buffer at pH 6.0 and 60°C) [Van der Borght 2012]; 21.7 s-1 for D-glucose (mutant enzyme R448F, in 50 mM MES buffer at pH 6.0 and 60°C) [Van der Borght 2012]; 22.6 s-1 for D-galactose (mutant enzyme R448F, in 50 mM MES buffer at pH 6.0 and 60°C) [Van der Borght 2012]; 23 s-1 for D-galactose (mutant enzyme A440E, in 50 mM MES buffer at pH 6.0 and 60°C) [Van der Borght 2012]; 23.3 s-1 for D-galactose (mutant enzyme N657Y, in 50 mM MES buffer at pH 6.0 and 60°C) [Van der Borght 2012]; 23.6 s-1 for D-galactose (mutant enzyme A440V/N657Y, in 50 mM MES buffer at pH 6.0 and 60°C) [Van der Borght 2012]; 24 s-1 for D-galactose (mutant enzyme N657G, in 50 mM MES buffer at pH 6.0 and 60°C) [Van der Borght 2012]; 25 s-1 for D-glucose (mutant enzyme A440V/R448S, in 50 mM MES buffer at pH 6.0 and 60°C) [Van der Borght 2012]; 26.2 s-1 for D-galactose (mutant enzyme R448V, in 50 mM MES buffer at pH 6.0 and 60°C) [Van der Borght 2012]; 26.3 s-1 for D-glucose (mutant enzyme R448S, in 50 mM MES buffer at pH 6.0 and 60°C) [Van der Borght 2012]; 27.4 s-1 for D-glucose (mutant enzyme A440M, in 50 mM MES buffer at pH 6.0 and 60°C) [Van der Borght 2012]; 27.7 s-1 for D-galactose (mutant enzyme A440K, in 50 mM MES buffer at pH 6.0 and 60°C) [Van der Borght 2012]; 30.6 s-1 for D-glucose (mutant enzyme R448N, in 50 mM MES buffer at pH 6.0 and 60°C) [Van der Borght 2012]; 31.4 s-1 for D-glucose (mutant enzyme N657R, in 50 mM MES buffer at pH 6.0 and 60°C) [Van der Borght 2012]; 31.9 s-1 for D-galactose (mutant enzyme R448S, in 50 mM MES buffer at pH 6.0 and 60°C) [Van der Borght 2012]; 32.1 s-1 for D-glucose (mutant enzyme A431T, in 50 mM MES buffer at pH 6.0 and 60°C) [Van der Borght 2012]; 32.4 s-1 for D-galactose (mutant enzyme R448N, in 50 mM MES buffer at pH 6.0 and 60°C) [Van der Borght 2012]; 32.7 s-1 for D-glucose (mutant enzyme A440E, in 50 mM MES buffer at pH 6.0 and 60°C) [Van der Borght 2012]
kcat in Thermoanaerobacter brockii: 32.9 s-1 for D-galactose (mutant enzyme A440V, in 50 mM MES buffer at pH 6.0 and 60°C) [Van der Borght 2012]; 32.9 s-1 for D-galactose (wild type enzyme, in 50 mM MES buffer at pH 6.0 and 60°C) [Van der Borght 2012]; 33.3 s-1 for D-galactose (mutant enzyme N657L, in 50 mM MES buffer at pH 6.0 and 60°C) [Van der Borght 2012]; 33.9 s-1 for D-glucose (wild type enzyme, in 50 mM MES buffer at pH 6.0 and 60°C) [Van der Borght 2012]; 35.5 s-1 for D-galactose (mutant enzyme N657D, in 50 mM MES buffer at pH 6.0 and 60°C) [Van der Borght 2012]; 36.1 s-1 for D-glucose (mutant enzyme R448V, in 50 mM MES buffer at pH 6.0 and 60°C) [Van der Borght 2012]; 38.3 s-1 for D-galactose (mutant enzyme N657R, in 50 mM MES buffer at pH 6.0 and 60°C) [Van der Borght 2012]; 38.9 s-1 for D-galactose (mutant enzyme A440V/R448S, in 50 mM MES buffer at pH 6.0 and 60°C) [Van der Borght 2012]; 41.2 s-1 for D-glucose (mutant enzyme A440K, in 50 mM MES buffer at pH 6.0 and 60°C) [Van der Borght 2012]; 42 s-1 for D-glucose (mutant enzyme A440V, in 50 mM MES buffer at pH 6.0 and 60°C) [Van der Borght 2012]; 42.2 s-1 for D-galactose (mutant enzyme N657I, in 50 mM MES buffer at pH 6.0 and 60°C) [Van der Borght 2012]; 42.7 s-1 for D-glucose (mutant enzyme N657G, in 50 mM MES buffer at pH 6.0 and 60°C) [Van der Borght 2012]; 43.3 s-1 for D-glucose (mutant enzyme N657L, in 50 mM MES buffer at pH 6.0 and 60°C) [Van der Borght 2012]; 43.5 s-1 for D-glucose (mutant enzyme P588H, in 50 mM MES buffer at pH 6.0 and 60°C) [Van der Borght 2012]; 46.9 s-1 for D-glucose (mutant enzyme N657I, in 50 mM MES buffer at pH 6.0 and 60°C) [Van der Borght 2012]; 51.2 s-1 for D-glucose (mutant enzyme N657D, in 50 mM MES buffer at pH 6.0 and 60°C) [Van der Borght 2012]; 53.9 s-1 for D-glucose (mutant enzyme N657Y, in 50 mM MES buffer at pH 6.0 and 60°C) [Van der Borght 2012]; 54.3 s-1 for D-galactose (mutant enzyme P588H, in 50 mM MES buffer at pH 6.0 and 60°C) [Van der Borght 2012]; 66.5 s-1 for D-galactose (mutant enzyme A431T, in 50 mM MES buffer at pH 6.0 and 60°C) [Van der Borght 2012]
kcat/KM in Thermoanaerobacter brockii: 0.149 mM-1 s-1 for D-galactose (mutant enzyme A431T, in 50 mM MES buffer at pH 6.0 and 60°C) [Van der Borght 2012]; 0.336 mM-1 s-1 for D-galactose (wild type enzyme, in 50 mM MES buffer at pH 6.0 and 60°C) [Van der Borght 2012]; 0.337 mM-1 s-1 for D-galactose (mutant enzyme A440E, in 50 mM MES buffer at pH 6.0 and 60°C) [Van der Borght 2012]; 0.368 mM-1 s-1 for D-galactose (mutant enzyme R448S/N657Y, in 50 mM MES buffer at pH 6.0 and 60°C) [Van der Borght 2012]; 0.388 mM-1 s-1 for D-galactose (mutant enzyme A440M, in 50 mM MES buffer at pH 6.0 and 60°C) [Van der Borght 2012]; 0.413 mM-1 s-1 for D-galactose (mutant enzyme N657G, in 50 mM MES buffer at pH 6.0 and 60°C) [Van der Borght 2012]; 0.444 mM-1 s-1 for D-galactose (mutant enzyme R448D, in 50 mM MES buffer at pH 6.0 and 60°C) [Van der Borght 2012]; 0.488 mM-1 s-1 for D-galactose (mutant enzyme A440K, in 50 mM MES buffer at pH 6.0 and 60°C) [Van der Borght 2012]; 0.5 mM-1 s-1 for D-galactose (mutant enzyme R448F, in 50 mM MES buffer at pH 6.0 and 60°C) [Van der Borght 2012]; 0.509 mM-1 s-1 for D-galactose (mutant enzyme N657Y, in 50 mM MES buffer at pH 6.0 and 60°C) [Van der Borght 2012]; 0.545 mM-1 s-1 for D-galactose (mutant enzyme N657L, in 50 mM MES buffer at pH 6.0 and 60°C) [Van der Borght 2012]; 0.566 mM-1 s-1 for D-galactose (mutant enzyme P588H, in 50 mM MES buffer at pH 6.0 and 60°C) [Van der Borght 2012]; 0.574 mM-1 s-1 for D-galactose (mutant enzyme N657D, in 50 mM MES buffer at pH 6.0 and 60°C) [Van der Borght 2012]; 0.6 mM-1 s-1 for D-galactose (mutant enzyme R448V, in 50 mM MES buffer at pH 6.0 and 60°C) [Van der Borght 2012]; 0.604 mM-1 s-1 for D-galactose (mutant enzyme R448N, in 50 mM MES buffer at pH 6.0 and 60°C) [Van der Borght 2012]; 0.613 mM-1 s-1 for D-galactose (mutant enzyme N657R, in 50 mM MES buffer at pH 6.0 and 60°C) [Van der Borght 2012]; 0.672 mM-1 s-1 for D-galactose (mutant enzyme A440V/N657Y, in 50 mM MES buffer at pH 6.0 and 60°C) [Van der Borght 2012]; 0.72 mM-1 s-1 for D-galactose (mutant enzyme A440V, in 50 mM MES buffer at pH 6.0 and 60°C) [Van der Borght 2012]; 0.789 mM-1 s-1 for D-galactose (mutant enzyme N657I, in 50 mM MES buffer at pH 6.0 and 60°C) [Van der Borght 2012]; 0.872 mM-1 s-1 for D-glucose (mutant enzyme A431T, in 50 mM MES buffer at pH 6.0 and 60°C) [Van der Borght 2012]; 0.952 mM-1 s-1 for D-galactose (mutant enzyme R448S, in 50 mM MES buffer at pH 6.0 and 60°C) [Van der Borght 2012]; 1.29 mM-1 s-1 for D-galactose (mutant enzyme A440V/R448S, in 50 mM MES buffer at pH 6.0 and 60°C) [Van der Borght 2012]
kcat/KM in Thermoanaerobacter brockii: 11 mM-1 s-1 for D-glucose (wild type enzyme, in 50 mM MES buffer at pH 6.0 and 60°C) [Van der Borght 2012]; 12 mM-1 s-1 for D-glucose (mutant enzyme R448S/N657Y, in 50 mM MES buffer at pH 6.0 and 60°C) [Van der Borght 2012]; 13 mM-1 s-1 for D-glucose (mutant enzyme A440M, in 50 mM MES buffer at pH 6.0 and 60°C) [Van der Borght 2012]; 14 mM-1 s-1 for D-glucose (mutant enzyme A440E, in 50 mM MES buffer at pH 6.0 and 60°C) [Van der Borght 2012]; 16 mM-1 s-1 for D-glucose (mutant enzyme R448D, in 50 mM MES buffer at pH 6.0 and 60°C) [Van der Borght 2012]; 17 mM-1 s-1 for D-glucose (mutant enzyme N657G, in 50 mM MES buffer at pH 6.0 and 60°C) [Van der Borght 2012]; 18 mM-1 s-1 for D-glucose (mutant enzyme A440K, in 50 mM MES buffer at pH 6.0 and 60°C) [Van der Borght 2012]; 18 mM-1 s-1 for D-glucose (mutant enzyme N657Y, in 50 mM MES buffer at pH 6.0 and 60°C) [Van der Borght 2012]; 18 mM-1 s-1 for D-glucose (mutant enzyme R448F, in 50 mM MES buffer at pH 6.0 and 60°C) [Van der Borght 2012]; 18 mM-1 s-1 for D-glucose (mutant enzyme R448S, in 50 mM MES buffer at pH 6.0 and 60°C) [Van der Borght 2012]; 19 mM-1 s-1 for D-glucose (mutant enzyme R448V, in 50 mM MES buffer at pH 6.0 and 60°C) [Van der Borght 2012]; 20 mM-1 s-1 for D-glucose (mutant enzyme N657L, in 50 mM MES buffer at pH 6.0 and 60°C) [Van der Borght 2012]; 20 mM-1 s-1 for D-glucose (mutant enzyme R448N, in 50 mM MES buffer at pH 6.0 and 60°C) [Van der Borght 2012]; 22 mM-1 s-1 for D-glucose (mutant enzyme A440V, in 50 mM MES buffer at pH 6.0 and 60°C) [Van der Borght 2012]; 22 mM-1 s-1 for D-glucose (mutant enzyme N657I, in 50 mM MES buffer at pH 6.0 and 60°C) [Van der Borght 2012]; 24 mM-1 s-1 for D-glucose (mutant enzyme N657R, in 50 mM MES buffer at pH 6.0 and 60°C) [Van der Borght 2012]; 27 mM-1 s-1 for D-glucose (mutant enzyme A440V/N657Y, in 50 mM MES buffer at pH 6.0 and 60°C) [Van der Borght 2012]; 28 mM-1 s-1 for D-glucose (mutant enzyme N657D, in 50 mM MES buffer at pH 6.0 and 60°C) [Van der Borght 2012]; 29 mM-1 s-1 for D-glucose (mutant enzyme P588H, in 50 mM MES buffer at pH 6.0 and 60°C) [Van der Borght 2012]; 36 mM-1 s-1 for D-glucose (mutant enzyme A440V/R448S, in 50 mM MES buffer at pH 6.0 and 60°C) [Van der Borght 2012]
Variants in Thermoanaerobacter brockii: construction of chimeric phosphorylases of the kojibiose phosphorylase gene and the trehalose phosphorylase gene from Thermoanaerobacter brockii [Yamamoto 2006]; A431T (the mutant shows strongly decreased catalytic efficiency for D-glucose and decreased catalytic efficiency for D-galactose compared to the wild type enzyme) [Van der Borght 2012]; A440E (the mutant shows increased catalytic efficiency for D-glucose and wild type catalytic efficiency for D-galactose compared to the wild type enzyme) [Van der Borght 2012]; A440K (the mutant shows increased catalytic efficiencies for D-glucose and D-galactose compared to the wild type enzyme) [Van der Borght 2012]; A440M (the mutant shows increased catalytic efficiencies for D-glucose and D-galactose compared to the wild type enzyme) [Van der Borght 2012]; A440V (the mutant shows increased catalytic efficiencies for D-glucose and D-galactose compared to the wild type enzyme) [Van der Borght 2012]; A440V/N657Y (the mutant shows increased catalytic efficiencies for D-glucose and D-galactose compared to the wild type enzyme) [Van der Borght 2012]; A440V/R448S (the mutant shows increased catalytic efficiency for D-glucose and strongly increased catalytic efficiency for D-galactose compared to the wild type enzyme) [Van der Borght 2012]; N657D (the mutant shows increased catalytic efficiencies for D-glucose and D-galactose compared to the wild type enzyme) [Van der Borght 2012]; N657G (the mutant shows increased catalytic efficiencies for D-glucose and D-galactose compared to the wild type enzyme) [Van der Borght 2012]; N657I (the mutant shows approximate 2fold increase in affinity for D-galactose) [Van der Borght 2012]; N657L (the mutant shows increased catalytic efficiencies for D-glucose and D-galactose compared to the wild type enzyme) [Van der Borght 2012]; N657R (the mutant shows increased catalytic efficiencies for D-glucose and D-galactose compared to the wild type enzyme) [Van der Borght 2012]; N657Y (the mutant shows approximate 2fold increase in affinity for D-galactose) [Van der Borght 2012]; P588H (the mutant shows increased catalytic efficiencies for D-glucose and D-galactose compared to the wild type enzyme) [Van der Borght 2012]; R448D (the mutant shows increased catalytic efficiencies for D-glucose and D-galactose compared to the wild type enzyme) [Van der Borght 2012]; R448F (the mutant shows increased catalytic efficiencies for D-glucose and D-galactose compared to the wild type enzyme) [Van der Borght 2012]
Variants in Thermoanaerobacter brockii: R448N (the mutant shows increased catalytic efficiencies for D-glucose and D-galactose compared to the wild type enzyme) [Van der Borght 2012]; R448S (the mutant shows increased catalytic efficiencies for D-glucose and D-galactose compared to the wild type enzyme) [Van der Borght 2012]; R448S/N657Y (the mutant shows about wild type catalytic efficiencies for D-glucose and D-galactose) [Van der Borght 2012]; R448V (the mutant shows increased catalytic efficiencies for D-glucose and D-galactose compared to the wild type enzyme) [Van der Borght 2012]
Subunits in Thermoanaerobacter brockii: x * 88000, SDS-PAGE [Chaen 1999]
Molecular weight in Thermoanaerobacter brockii: 88000 Da (x * 88000, SDS-PAGE) [Chaen 1999]; 190000 Da (gel filtration) [Chaen 1999]
pH optimum in Thermoanaerobacter brockii: 6-7 (synthesis of trehalose) [Chaen 1999]; 7-7.5 (phosphorolysis of trehalose) [Chaen 1999]
Temperature optimum in Thermoanaerobacter brockii: 70 °C (both directions) [Chaen 1999]
pH stability in Thermoanaerobacter brockii: 6-9 (stable) [Chaen 1999]
Thermal stability in Thermoanaerobacter brockii: 60 °C (stable up to) [Chaen 1999]; 60 °C (the half-life of the wild type enzyme remains constant for about 13 h at 60°C) [Van der Borght 2012]
Cloning in Thermoanaerobacter brockii: expressed in Escherichia coli [Van der Borght 2010]; expressed in Escherichia coli BL21(DE3) cells [Van der Borght 2012]
Organism in Thermoanaerobacter brockii: ATCC 3504 [Maruta 2002]
Substrates and products in Caldanaerobacter subterraneus subsp. pacificus: alpha,alpha-trehalose + phosphate <=> beta-D-glucose 1-phosphate + D-glucose (specific substrate) [Van der Borght 2011]; beta-D-glucose 1-phosphate + alpha-D-allose <=> ? (4.5% activity compared to D-glucose) [Van der Borght 2011]; beta-D-glucose 1-phosphate + alpha-D-arabinose <=> ? (1.8% activity compared to D-glucose) [Van der Borght 2011]; beta-D-glucose 1-phosphate + alpha-D-fucose <=> ? (22% activity compared to D-glucose) [Van der Borght 2011]; beta-D-glucose 1-phosphate + alpha-D-galactose <=> ? (83.7% activity compared to D-glucose) [Van der Borght 2011]; beta-D-glucose 1-phosphate + alpha-D-lyxose <=> ? (1.3% activity compared to D-glucose) [Van der Borght 2011]; beta-D-glucose 1-phosphate + alpha-D-mannose <=> ? (14.1% activity compared to D-glucose) [Van der Borght 2011]; beta-D-glucose 1-phosphate + alpha-D-xylose <=> ? (135.2% activity compared to D-glucose) [Van der Borght 2011]; beta-D-glucose 1-phosphate + alpha-L-fucose <=> ? (109.2% activity compared to D-glucose) [Van der Borght 2011]; beta-D-glucose 1-phosphate + beta-L-arabinose <=> ? (79.9% activity compared to D-glucose) [Van der Borght 2011]; beta-D-glucose 1-phosphate + D-glucose <=> alpha,alpha-trehalose + phosphate (100% activity with D-glucose) [Van der Borght 2011]; the enzyme shows no measurable activity with alpha-D-glucosamine, alpha-D-ribose, D-maltose or D-kojibiose [Van der Borght 2011]
Inhibitors (-) in Caldanaerobacter subterraneus subsp. pacificus: D-glucose (strong substrate inhibition, 500 mM D-glucose reduces the enzyme activity to 49.1% of the activity at the saturating concentration of 30 mM) [Van der Borght 2011]
KM in Caldanaerobacter subterraneus subsp. pacificus: 3.5 mM for D-glucose (in 50 mM MES buffer (pH 6.0), at 60°C) [Van der Borght 2011]; 20.3 mM for alpha-D-xylose (in 50 mM MES buffer (pH 6.0), at 60°C) [Van der Borght 2011]; 64.8 mM for alpha-D-arabinose (in 50 mM MES buffer (pH 6.0), at 60°C) [Van der Borght 2011]; 171.5 mM for alpha-D-galactose (in 50 mM MES buffer (pH 6.0), at 60°C) [Van der Borght 2011]; 183.4 mM for alpha-L-fucose (in 50 mM MES buffer (pH 6.0), at 60°C) [Van der Borght 2011]
kcat in Caldanaerobacter subterraneus subsp. pacificus: 51.4 s-1 for alpha-D-arabinose (in 50 mM MES buffer (pH 6.0), at 60°C) [Van der Borght 2011]; 54 s-1 for alpha-D-galactose (in 50 mM MES buffer (pH 6.0), at 60°C) [Van der Borght 2011]; 59 s-1 for D-glucose (in 50 mM MES buffer (pH 6.0), at 60°C) [Van der Borght 2011]; 64.3 s-1 for alpha-D-xylose (in 50 mM MES buffer (pH 6.0), at 60°C) [Van der Borght 2011]; 68.1 s-1 for alpha-L-fucose (in 50 mM MES buffer (pH 6.0), at 60°C) [Van der Borght 2011]
kcat/KM in Caldanaerobacter subterraneus subsp. pacificus: 0.315 mM-1 s-1 for alpha-D-galactose (in 50 mM MES buffer (pH 6.0), at 60°C) [Van der Borght 2011]; 0.371 mM-1 s-1 for alpha-L-fucose (in 50 mM MES buffer (pH 6.0), at 60°C) [Van der Borght 2011]; 0.793 mM-1 s-1 for alpha-D-arabinose (in 50 mM MES buffer (pH 6.0), at 60°C) [Van der Borght 2011]; 3.17 mM-1 s-1 for alpha-D-xylose (in 50 mM MES buffer (pH 6.0), at 60°C) [Van der Borght 2011]; 17 mM-1 s-1 for D-glucose (in 50 mM MES buffer (pH 6.0), at 60°C) [Van der Borght 2011]
Subunits in Caldanaerobacter subterraneus subsp. pacificus: x * 90487, calculated from amino acid sequence [Van der Borght 2011]
Molecular weight in Caldanaerobacter subterraneus subsp. pacificus: 90487 Da (x * 90487, calculated from amino acid sequence) [Van der Borght 2011]
pH optimum in Caldanaerobacter subterraneus subsp. pacificus: 5.5 (the pH optimum is slightly different for both reaction directions, with a lower optimum (about pH 5.5) for the synthesis reaction) [Van der Borght 2011]; 7 (the pH optimum is slightly different for both reaction directions, with a higher optimum (pH 7.0) for phosphorolysis) [Van der Borght 2011]
pH range in Caldanaerobacter subterraneus subsp. pacificus: 4.5-7 (activity is over 90% in the range of pH 4.5 to 7.0) [Van der Borght 2011]
Temperature optimum in Caldanaerobacter subterraneus subsp. pacificus: 80 °C [Van der Borght 2011]
pI in Caldanaerobacter subterraneus subsp. pacificus: 5.4 (calculated from amino acid sequence) [Van der Borght 2011]
Thermal stability in Caldanaerobacter subterraneus subsp. pacificus: 65 °C (no loss of activity after 1 h of incubation at 65°C) [Van der Borght 2011]; 72 °C (50% residual activity remains after 1 h of incubation at 72°C) [Van der Borght 2011]
Cloning in Caldanaerobacter subterraneus subsp. pacificus: expressed in Escherichia coli XL10 Gold cells [Van der Borght 2011]
Purification in Caldanaerobacter subterraneus subsp. pacificus: Ni-NTA agarose resin column chromatography [Van der Borght 2011]
Natural substrates and products in Euglena gracilis: alpha,alpha-trehalose + phosphate -> D-glucose + beta-D-glucose 1-phosphate (enzyme is involved in trehalose catabolism) [Marechal 1972]
Substrates and products in Euglena gracilis: alpha,alpha-trehalose + phosphate <=> D-glucose + beta-D-glucose 1-phosphate [Belocopitow 1970, Miyatake 1984, Murao 1985, Marechal 1972]; 6-deoxy-D-glucose + alpha-D-glucose 1-phosphate -> alpha-D-glucopyranosyl 6-deoxy-alpha-D-glucopyranoside + phosphate (at 93% the activity with rate of glucose glucosylation) [Marechal 1972]; xylose + beta-D-glucose 1-phosphate -> glucosyl-1,1-xylose 1-phosphate (glucosylated at 23% of the rate of glucose glucosylation) [Marechal 1972]
Inhibitors (-) in Euglena gracilis: fructose 2,6-diphosphate (inhibition in both directions) [Miyatake 1984]; Na+ [Murao 1985]
Ki in Euglena gracilis: 0.0005 mM for fructose 2,6-diphosphate (inhibition of trehalose synthesis) [Miyatake 1984]; 0.0012 mM for fructose 2,6-diphosphate (inhibition of trehalose phosphorolysis) [Miyatake 1984]
KM in Euglena gracilis: 6 mM for beta-D-glucose 1-phosphate [Marechal 1972]; 9.4 mM for phosphate [Marechal 1972]; 32 mM for glucose [Marechal 1972]; 33 mM for trehalose [Marechal 1972]
Specific activity in Euglena gracilis: 1.63 µmol/min/mg [Murao 1985]; 0.214 µmol/min/mg [Marechal 1972]
Localisation in Euglena gracilis: soluble [Belocopitow 1970]
Molecular weight in Euglena gracilis: 344000 Da (sucrose density gradient centrifugation) [Marechal 1972]
pH optimum in Euglena gracilis: 6 (synthesis of trehalose) [Murao 1985]; 7 (phosphorolysis of trehalose) [Murao 1985]; 6.3 (synthesis of trehalose) [Marechal 1972]; 7 [Marechal 1972]
pH range in Euglena gracilis: 5.7-7.8 (about half-maximal activity at pH 5.7 and 7.8, trehalose synthesis) [Marechal 1972]; 6-8 (about half-maximal activity at pH 6 and 8, phosphorolysis) [Marechal 1972]
Temperature optimum in Euglena gracilis: 40 °C [Murao 1985]
pH stability in Euglena gracilis: 6-8 (native enzyme, stable) [Murao 1985]
Thermal stability in Euglena gracilis: 40 °C (stable below, pH 7.0, at least 30 min) [Murao 1985]
Stability in Euglena gracilis: enzyme retains full activity during 5 months at -14°C with several freezings and thawings, in presence of 2 mM phosphate buffer, pH 7.0, beta-D-glucose-1-phosphate and alpha-D-glucose-1-phosphate [Marechal 1972]; loss of activity when extracts are desalted by dialysis or passage through Sephadex G-25 in presence of water. When dialysis is carried out against 5 mM NaCl, glucose 6-phosphate, EDTA, or imidazole-HCl buffer, pH 7.0, the enzymatic activity is maintained only for a few h [Marechal 1972]
Storage in Euglena gracilis: 14°C,in presence of 2 mM phosphate buffer, pH 7.0, beta-D-glucose-1-phosphate and alpha-D-glucose-1-phosphate, enzyme retains full activity during 5 months with several freezings and thawings [Marechal 1972]
Purification in Euglena gracilis: partial [Miyatake 1984, Murao 1985, Marechal 1972]
Application in Euglena gracilis: synthesis (synthesis of trehalose from maltose by a coupled enzyme system with trehalose phosphorylase and maltose phosphorylase) [Murao 1985]

Enzyme: EC 2.4.1.64: alpha,alpha-trehalose phosphorylase.
Class: Transferases > Glycosyltransferases > Hexosyltransferases
Synonyms: Bsel_1207, inverting trehalose phosphorylase, phosphorylase, trehalose, TbTP, trehalose phosphorylase
KEGG pathways: Biosynthesis of secondary metabolites; Starch and sucrose metabolism
MetaCyc pathways: trehalose degradation IV
Protein in Thermoanaerobacter brockii: studied in [Maruta 2002, Chaen 1999, Yamamoto 2006, Van der Borght 2010]; ATCC 35047 [Maruta 2006]; treP (Q8L164) (previously known as Thermoanaerobium brockii) [Van der Borght 2012]
Names used in Thermoanaerobacter brockii: TbTP [Maruta 2006]; trehalose phosphorylase [Van der Borght 2010, Van der Borght 2012]
Protein in Caldanaerobacter subterraneus subsp. pacificus: studied in [Van der Borght 2011]
Names used in Caldanaerobacter subterraneus subsp. pacificus: inverting trehalose phosphorylase [Van der Borght 2011]; trehalose phosphorylase [Van der Borght 2011]
Protein in Euglena gracilis: var. bacillaris [Belocopitow 1970, Murao 1985, Marechal 1972]; studied in [Miyatake 1984]

References:
[Belocopitow 1970] Belocopitow, E.; Marechal, L.R. Trehalose phosphorylase from Euglena gracilis (1970), Biochim. Biophys. Acta, 198, 151-154.
[Miyatake 1984] Miyatake, K.; Kuramoto, Y.; Kitaoka, S. Fructose 2,6-bisphosphate, a potent regulator of carbohydrate metabolism, inhibits trehalose phosphorylase from protist Euglena gracilis (1984), Biochem. Biophys. Res. Commun., 122, 906-911.
[Murao 1985] Murao, S.; Nagano, H.; Ogura, S.; Nishino, T. Enzymatic synthesis of trehalose from maltose (1985), Agric. Biol. Chem., 49, 2113-2118.
[Marechal 1972] Marechal, L.R.; Belocopitow, E. Metabolism of trehalose in Euglena gracilis. I. Partial purification and some properties of trehalose phosphorylase (1972), J. Biol. Chem., 247, 3223-3228.
[Maruta 2002] Maruta, K.; Mukai, K.; Yamashita, H.; Kubota, M.; Chaen, H.; Fukuda, S.; Kurimoto, M. Gene encoding a trehalose phosphorylase from Thermoanaerobacter brockii ATCC 35047 (2002), Biosci. Biotechnol. Biochem., 66, 1976-1980.
[Chaen 1999] Chaen, H.; Nakada, T.; Nishimoto, T.; Kuroda, N.; Fukuda, S.; Sugimoto, T.; Kurimoto, M.; Tsujisaka, Y. Purification and characterization of thermostable trehalose phosphorylase from Thermoanaerobium brockii (1999), J. Appl. Glycosci., 46, 399-405.
[Yamamoto 2006] Yamamoto, T.; Yamashita, H.; Mukai, K.; Watanabe, H.; Kubota, M.; Chaen, H.; Fukuda, S. Construction and characterization of chimeric enzymes of kojibiose phosphorylase and trehalose phosphorylase from Thermoanaerobacter brockii (2006), Carbohydr. Res., 341, 2350-2359.
[Maruta 2006] Maruta, K.; Watanabe, H.; Nishimoto, T.; Kubota, M.; Chaen, H.; Fukuda, S.; Kurimoto, M.; Tsujisaka, Y. Acceptor specificity of trehalose phosphorylase from Thermoanaerobacter brockii: production of novel nonreducing trisaccharide, 6-O-alpha-D-galactopyranosyl trehalose (2006), J. Biosci. Bioeng., 101, 385-390.
[Van der Borght 2011] Van der Borght, J.; Chen, C.; Hoflack, L.; Van Renterghem, L.; Desmet, T.; Soetaert, W. Enzymatic properties and substrate specificity of the trehalose phosphorylase from Caldanaerobacter subterraneus (2011), Appl. Environ. Microbiol., 77, 6939-6944.
[Van der Borght 2010] Van der Borght, J.; Desmet, T.; Soetaert, W. Enzymatic production of beta-D-glucose-1-phosphate from trehalose (2010), Biotechnol. J., 5, 986-993.
[Van der Borght 2012] Van der Borght, J.; Soetaert, W.; Desmet, T. Engineering the acceptor specificity of trehalose phosphorylase for the production of trehalose analogs (2012), Biotechnol. Prog., 28, 1257-1262.